ModelSEED biochemistry: compounds

4,4-Bis[4-(acetyloxy)phenyl]3-hexanone (cpd10839): formula C22H24O5, charge 0, mass 368.0; SMILES CCC(=O)C(CC)(c1ccc(OC(C)=O)cc1)c1ccc(OC(C)=O)cc1; InChIKey IKCMGESKFZLMGO-UHFFFAOYSA-N; synonyms 4,4-Bis(4-hydroxyphenyl)-3-hexanone diacetate; KEGG C15145
Pregna-4,16-diene-3,11,20-trione (cpd10840): formula C21H26O3, charge 0, mass 326.0; SMILES CC(=O)C1=CC[C@H]2[C@@H]3CC=C4CC(=O)CC[C@]4(C)[C@H]3C(=O)C[C@]12C; InChIKey YINXCKHSYGXJNS-RJQCYMMPSA-N; KEGG C15146
9-Fluoro-11beta-hydroxy-16alpha-methylandrosta-1,4-diene-3,17-dione (cpd10841): formula C20H25FO3, charge 0, mass 332.0; SMILES C[C@@H]1C[C@H]2[C@@H]3CC=C4CC(=O)C=C[C@]4(C)[C@@]3(F)[C@@H](O)C[C@]2(C)C1=O; InChIKey UTILMNMNJVRNKR-FETOPEPRSA-N; KEGG C15147
9-Fluoro-16alpha-methylpregn-4-ene-3,11,20-trione (cpd10842): formula C22H29FO3, charge 0, mass 360.0; SMILES CC(=O)[C@H]1[C@H](C)C[C@H]2[C@@H]3CC=C4CC(=O)CC[C@]4(C)[C@@]3(F)C(=O)C[C@@]21C; InChIKey CMMULBDFPJXQRI-VMYXTEHFSA-N; KEGG C15148
17beta-Acetamidoandrost-4-en-3-one (cpd10843): formula C21H31NO2, charge 0, mass 329.0; SMILES CC(=O)N[C@H]1CC[C@H]2[C@@H]3CC=C4CC(=O)CC[C@]4(C)[C@H]3CC[C@]12C; InChIKey TZEGHSPKHHXZIS-PXQJOHHUSA-N; KEGG C15149
14-Hydroxyandrosta-1,4-diene-3,17-dione (cpd10844): formula C19H24O3, charge 0, mass 300.0; SMILES C[C@]12C=CC(=O)C=C1CC[C@@H]1[C@@H]2CC[C@]2(C)C(=O)CC[C@@]12O; InChIKey JPSFSZXAYMJGAK-BSWVEEBUSA-N; KEGG C15150
17beta-Hydroxy-4-oxa-5alpha-estr-1-en-3-one acetate (cpd10845): formula C19H26O4, charge 0, mass 318.0; SMILES CC(=O)O[C@H]1CC[C@H]2[C@@H]3CC[C@H]4OC(=O)C=C[C@@H]4[C@H]3CC[C@]12C; InChIKey HLTJNNHJVDFQJM-XENJLOSESA-N; KEGG C15151
4,4-Difluoropregn-5-ene-3,20-dione (cpd10846): formula C21H28F2O2, charge 0, mass 350.0; SMILES CC(=O)[C@H]1CC[C@H]2[C@@H]3CC=C4C(F)(F)C(=O)CC[C@]4(C)[C@H]3CC[C@]12C; InChIKey OTTUKNSDVUSPGW-WOEIGVFJSA-N; KEGG C15152
4beta,5beta-Epoxypregnane-3,20-dione (cpd10848): formula C21H30O3, charge 0, mass 330.0; SMILES CC(=O)[C@H]1CC[C@H]2[C@@H]3CC[C@]45O[C@H]4C(=O)CC[C@]5(C)[C@H]3CC[C@]12C; InChIKey AHUAGQAMTIBPDR-JFYOIKPISA-N; KEGG C15154
9-Bromo-11beta-hydroxy-16alpha-methylpregn-4-ene-3,20-dione (cpd10849): formula C22H31BrO3, charge 0, mass 423.0; SMILES CC(=O)[C@H]1[C@H](C)C[C@H]2[C@@H]3CC=C4CC(=O)CC[C@]4(C)[C@@]3(Br)[C@@H](O)C[C@@]21C; InChIKey OVWSORYACXSGGT-GAYBOGBZSA-N; KEGG C15155
3-Acetyl-5alpha-androst-2-en-17beta-ol (cpd10850): formula C21H32O2, charge 0, mass 316.0; SMILES CC(=O)C1=CC[C@@]2(C)[C@@H](CC[C@@H]3[C@@H]2CC[C@]2(C)[C@@H](O)CC[C@@H]32)C1; InChIKey WMGRPBXJTKDUHJ-BPSSIEEOSA-N; KEGG C15156
3-Acetyl-5alpha-androstane-3beta,17beta-diol 3-acetate (cpd10851): formula C23H36O4, charge 0, mass 376.0; SMILES CC(=O)O[C@@]1(C(C)=O)CC[C@@]2(C)[C@@H](CC[C@@H]3[C@@H]2CC[C@]2(C)[C@@H](O)CC[C@@H]32)C1; InChIKey CQNXXURIGGLIOE-FTQGCKHGSA-N; KEGG C15157
3alpha-Ethynyl-3-hydroxy-5alpha-androstan-17-one (cpd10852): formula C21H30O2, charge 0, mass 314.0; SMILES C#C[C@]1(O)CC[C@@]2(C)[C@@H](CC[C@@H]3[C@@H]2CC[C@]2(C)C(=O)CC[C@@H]32)C1; InChIKey QDYCOIXEXYKTPX-DGWDJNBYSA-N; KEGG C15158
3beta,13-Dihydroxy-16-(hydroxymethylene)-13,17-seco-5alpha- androstan-17-oic acid, delta-lactone (cpd10853): formula C20H30O4, charge 0, mass 334.0; SMILES C[C@]12CC[C@H](O)C[C@@H]1CC[C@@H]1[C@@H]2CC[C@]2(C)OC(=O)/C(=C\O)C[C@@H]12; InChIKey LUCOQXWMBYAVDV-BADRVWPOSA-N; synonyms 3beta,13-Dihydroxy-16-(hydroxymethylene)-13,17-seco-5alpha-androstan-17-oic acid, delta-lactone; KEGG C15159
2,2-Dimethyl-3-(4-methoxyphenyl)-4-ethyl-6-(1-pyrrolidinylmethyl)- 2H-1-benzopyran-7-ol (cpd10854): formula C25H32NO3, charge 1, mass 393.0; SMILES CC=C1c2cc(C[NH+]3CCCC3)c(O)cc2OC(C)(C)C1c1ccc(OC)cc1; InChIKey ADHBYRJLHKUDOC-UHFFFAOYSA-O; synonyms 2,2-Dimethyl-3-(4-methoxyphenyl)-4-ethyl-6-(1-pyrrolidinylmethyl)-2H-1-benzopyran-7-ol; KEGG C15160
2,2-Dimethyl-3-(4-methoxyphenyl)-4-ethyl-7-hydroxy-2H-1-benzopyran- 8-methanol diacetate (cpd10855): formula C25H28O6, charge 0, mass 424.0; SMILES CCC1=C(c2ccc(OC)cc2)C(C)(C)Oc2c1ccc(OC(C)=O)c2COC(C)=O; InChIKey KHVACRWDPPJMQC-UHFFFAOYSA-N; synonyms 2,2-Dimethyl-3-(4-methoxyphenyl)-4-ethyl-7-hydroxy-2H-1-benzopyran-8-methanol diacetate; KEGG C15161
2,2-Dimethyl-3-(4-methoxyphenyl)-4-ethyl-8-(1-pyrrolidinylmethyl)- 2H-1-benzopyran-7-ol (cpd10856): formula C25H32NO3, charge 1, mass 393.0; SMILES CC=C1c2ccc(O)c(C[NH+]3CCCC3)c2OC(C)(C)C1c1ccc(OC)cc1; InChIKey GRCAAIZNDJXJSU-UHFFFAOYSA-O; synonyms 2,2-Dimethyl-3-(4-methoxyphenyl)-4-ethyl-8-(1-pyrrolidinylmethyl)-2H-1-benzopyran-7-ol; KEGG C15162
17-[(Benzylamino)methyl]estra-1,3,5(10)-triene-3,17beta-diol (cpd10857): formula C26H34NO2, charge 1, mass 392.0; SMILES C[C@]12CC[C@@H]3c4ccc(O)cc4CC[C@H]3[C@@H]1CC[C@@]2(O)C[NH2+]Cc1ccccc1; InChIKey HKQCBICFBAZMCN-PUHDZGQXSA-O; KEGG C15163
12alpha-Fluoro-11beta,17beta-dihydroxyandrost-4-en-3-one (cpd10858): formula C19H27FO3, charge 0, mass 322.0; SMILES C[C@@]12[C@@H](O)CC[C@H]1[C@@H]1CC=C3CC(=O)CC[C@]3(C)[C@H]1[C@@H](O)[C@@H]2F; InChIKey KXOAYOYOMBMOHZ-HPLVRFQDSA-N; KEGG C15164
12alpha-Fluoro-11beta,17beta-dihydroxyandrosta-1,4-dien-3-one (cpd10859): formula C19H25FO3, charge 0, mass 320.0; SMILES C[C@@]12[C@@H](O)CC[C@H]1[C@@H]1CC=C3CC(=O)C=C[C@]3(C)[C@H]1[C@@H](O)[C@@H]2F; InChIKey NXSCJCFMRUYESO-HPLVRFQDSA-N; KEGG C15165
5alpha-Androstane-2alpha-fluoro-17beta-ol-3-one acetate (cpd10860): formula C21H31FO3, charge 0, mass 350.0; SMILES CC(=O)O[C@H]1CC[C@H]2[C@@H]3CC[C@H]4CC(=O)[C@H](F)C[C@]4(C)[C@H]3CC[C@]12C; InChIKey WACIVNIHJKQSFP-LKIOEXHTSA-N; synonyms (2alpha,5alpha,17beta)-17-(Acetyloxy)-2-fluoro-androstan-3-one; KEGG C15166
3-Methoxy-19-norpregna-1,3,5(10)-trien-20-one (cpd10861): formula C21H28O2, charge 0, mass 312.0; SMILES COc1ccc2c(c1)CC[C@@H]1[C@@H]2CC[C@]2(C)[C@@H](C(C)=O)CC[C@@H]12; InChIKey ILVARFYPEVEZSJ-SSSFQFABSA-N; KEGG C15167
4,4'-(2-Ethyl-1-butenylidene)diphenol (cpd10862): formula C18H20O2, charge 0, mass 268.0; SMILES CCC(CC)=C(c1ccc(O)cc1)c1ccc(O)cc1; InChIKey AWIVCGHUJHEQNV-UHFFFAOYSA-N; synonyms 1,1-Bis(4-hydroxyphenyl)-2-ethyl-1-butene; KEGG C15168
16alpha-Fluoroandrost-4-ene-3,17-dione (cpd10863): formula C19H25FO2, charge 0, mass 304.0; SMILES C[C@]12CCC(=O)C=C1CC[C@@H]1[C@@H]2CC[C@]2(C)C(=O)[C@H](F)C[C@@H]12; InChIKey WVGGMHNJNOYSMF-NBBHSKLNSA-N; KEGG C15169
17-Methyl-18,19-dinor-17alpha-pregna-4,13-dien-3-one (cpd10864): formula C20H28O, charge 0, mass 284.0; SMILES CC[C@]1(C)CCC2=C1CC[C@@H]1[C@H]3CCC(=O)C=C3CC[C@@H]21; InChIKey HYLSPEVBFQROOR-TVKQPGBESA-N; KEGG C15170
Nandrolone benzoate (cpd10865): formula C25H30O3, charge 0, mass 378.0; SMILES C[C@]12CC[C@H]3[C@@H](CCC4=CC(=O)CC[C@@H]43)[C@@H]1CC[C@@H]2OC(=O)c1ccccc1; InChIKey NZGKYNGOBSDZNY-YNFNDHOQSA-N; synonyms 17beta-Hydroxyestr-4-en-3-one benzoate; KEGG C15171
6alpha-Fluoro-11beta,17-dihydroxyprogesterone (cpd10866): formula C21H29FO4, charge 0, mass 364.0; SMILES CC(=O)[C@@]1(O)CC[C@H]2[C@@H]3C[C@H](F)C4=CC(=O)CC[C@]4(C)[C@H]3[C@@H](O)C[C@@]21C; InChIKey AIFBIDNFLLKTLI-RSBWHNKUSA-N; synonyms 6alpha-Fluoro-11beta,17-dihydroxypregn-4-ene-3,20-dione; KEGG C15172
3beta-Hydroxy-16-phosphonopregn-5-en-20-one monoethyl ester (cpd10867): formula C23H36O5P, charge -1, mass 423.0; SMILES CCOP(=O)([O-])C1C[C@H]2[C@@H]3CC=C4C[C@@H](O)CC[C@]4(C)[C@H]3CC[C@]2(C)[C@H]1C(C)=O; InChIKey YTHYJGZYFUJIFJ-NIPOZLBPSA-M; synonyms (3beta-Hydroxy-20-oxopregn-5-en-16-yl)phosphonic acid monoethyl ester; KEGG C15173
3-O-(Carboxymethyl)estrone (cpd10868): formula C20H23O4, charge -1, mass 327.0; SMILES C[C@]12CC[C@@H]3c4ccc(OCC(=O)[O-])cc4CC[C@H]3[C@@H]1CCC2=O; InChIKey XSDCLHQDGODZPZ-WWNBULGVSA-M; synonyms Estra-1,3,5-(10)-trien-17-one-3-oxyacetic acid; KEGG C15174
17beta-Hydroxy-4,17-dimethyl-4-azaandrost-5-en-3-one (cpd10869): formula C20H31NO2, charge 0, mass 317.0; SMILES CN1C(=O)CC[C@@]2(C)C1=CC[C@@H]1[C@@H]2CC[C@@]2(C)[C@H]1CC[C@]2(C)O; InChIKey PWVLZAWWMIOCEB-BAUWWDCUSA-N; KEGG C15175
17-Methyl-5alpha-androst-2-ene-1alpha,17beta-diol (cpd10870): formula C20H32O2, charge 0, mass 304.0; SMILES C[C@@]12[C@H](CC=C[C@@H]1O)CC[C@@H]1[C@@H]2CC[C@@]2(C)[C@H]1CC[C@]2(C)O; InChIKey SJDLTXFILISTBP-DVEALZNXSA-N; KEGG C15176
17-Methylandrosta-2,4-dieno[2,3-d]isoxazol-17beta-ol (cpd10871): formula C21H29NO2, charge 0, mass 327.0; SMILES C[C@]12Cc3cnoc3C=C1CC[C@@H]1[C@@H]2CC[C@@]2(C)[C@H]1CC[C@]2(C)O; InChIKey NYIRPOUXYQWAQW-OBQKJFGGSA-N; KEGG C15177
5-Nitro-2-furancarboxaldehyde (2-hydroxyethyl)hydrazone (cpd10872): formula C7H9N3O4, charge 0, mass 199.0; SMILES O=[N+]([O-])c1ccc(/C=N/NCCO)o1; InChIKey JILHVDOZTJSMFJ-WEVVVXLNSA-N; KEGG C15178
1,1-Diphenyl-2-(4-methoxyphenyl)propene (cpd10873): formula C22H20O, charge 0, mass 300.0; SMILES COc1ccc(C(C)=C(c2ccccc2)c2ccccc2)cc1; InChIKey DRHOGPTXUWEFCO-UHFFFAOYSA-N; KEGG C15179
17beta-Hydroxy-4-mercaptoandrost-4-en-3-one 4-acetate 17-propionate (cpd10874): formula C24H34O4S, charge 0, mass 418.0; SMILES CCC(=O)O[C@H]1CC[C@H]2[C@@H]3CCC4=C(SC(C)=O)C(=O)CC[C@]4(C)[C@H]3CC[C@]12C; InChIKey AJPSTLTYGUDWEO-FHSUWLEUSA-N; KEGG C15180
Wortmannin (cpd10875): formula C23H24O8, charge 0, mass 428.0; SMILES COC[C@H]1OC(=O)c2coc3c2[C@@]1(C)C1=C(C3=O)[C@@H]2CCC(=O)[C@@]2(C)C[C@H]1OC(C)=O; InChIKey QDLHCMPXEPAAMD-QAIWCSMKSA-N; synonyms wortmanin; KEGG C15181; MetaCyc CPD-11924
CCI 779 (cpd10876): formula C56H87NO16, charge 0, mass 1029.0; SMILES CO[C@H]1C[C@H]2CC[C@@H](C)[C@@](O)(O2)C(=O)C(=O)N2CCCC[C@H]2C(=O)O[C@H]([C@H](C)C[C@@H]2CC[C@@H](OC(=O)C(C)(CO)CO)[C@H](OC)C2)CC(=O)[C@H](C)/C=C(\C)[C@@H](O)[C@@H](OC)C(=O)[C@H](C)C[C@H](C)/C=C/C=C/C=C/1C; InChIKey CBPNZQVSJQDFBE-SRAYNKFISA-N; synonyms 42-[3-Hydroxy-2-(hydroxymethyl)-2-methylpropanoate]rapamycin; Temsirolimus; KEGG C15182
AP 23573 (cpd10877): formula C53H84NO14P, charge 0, mass 989.0; SMILES CO[C@H]1C[C@H]2CC[C@@H](C)[C@@](O)(O2)C(=O)C(=O)N2CCCC[C@H]2C(=O)O[C@H]([C@H](C)C[C@@H]2CC[C@@H](OP(C)(C)=O)[C@H](OC)C2)CC(=O)[C@H](C)/C=C(\C)[C@@H](O)[C@@H](OC)C(=O)[C@H](C)C[C@H](C)/C=C/C=C/C=C/1C; InChIKey BUROJSBIWGDYCN-GHVHFVJFSA-N; synonyms 42-(Dimethylphosphinate)rapamycin; Deforolimus; KEGG C15183
6alpha-Methyltestosterone (cpd10878): formula C20H30O2, charge 0, mass 302.0; SMILES C[C@H]1C[C@H]2[C@@H]3CC[C@H](O)[C@@]3(C)CC[C@@H]2[C@@]2(C)CCC(=O)C=C12; InChIKey QRHBXQAFGLVWFW-JQMFHEMUSA-N; synonyms 17beta-Hydroxy-6alpha-methylandrost-4-en-3-one; KEGG C15184
11-Deoxyprednisone acetate (cpd10879): formula C23H30O5, charge 0, mass 386.0; SMILES CC(=O)OCC(=O)[C@@]1(O)CC[C@H]2[C@@H]3CC=C4CC(=O)C=C[C@]4(C)[C@H]3CC[C@@]21C; InChIKey OVMUYHRIVINFCF-JZTHCNPZSA-N; synonyms 21-Acetyloxy-17-hydroxypregna-1,4-diene-3,20-dione; KEGG C15185
5alpha,17alpha-Pregn-2-en-20-yn-17-ol acetate (cpd10880): formula C23H32O2, charge 0, mass 340.0; SMILES C#C[C@]1(OC(C)=O)CC[C@H]2[C@@H]3CC[C@H]4CC=CC[C@]4(C)[C@H]3CC[C@@]21C; InChIKey SQRBBVVZRKZEPF-OWNQEUAMSA-N; synonyms 17alpha-Ethynyl-5alpha-androst-2-en 17beta-acetate; KEGG C15186
11beta,12beta-Epoxyprogesterone (cpd10881): formula C21H28O3, charge 0, mass 328.0; SMILES CC(=O)[C@H]1CC[C@H]2[C@@H]3CC=C4CC(=O)CC[C@]4(C)[C@H]3[C@H]3O[C@H]3[C@]12C; InChIKey DCJANNUGMHLQBR-LBZTYHDASA-N; synonyms 11beta,12beta-Epoxypregn-4-ene-3,20-dione; KEGG C15187
19-Nor-5alpha-pregnane-3,20-dione (cpd10882): formula C20H30O2, charge 0, mass 302.0; SMILES CC(=O)[C@H]1CC[C@H]2[C@@H]3CC[C@H]4CC(=O)CC[C@@H]4[C@H]3CC[C@]12C; InChIKey DOIUYMHEABAPBH-VDMKTYGSSA-N; KEGG C15188
3-(p-Chlorophenyl)coumarin (cpd10883): formula C15H9ClO2, charge 0, mass 256.0; SMILES O=c1oc2ccccc2cc1-c1ccc(Cl)cc1; InChIKey BNYLKZRNTGQYAY-UHFFFAOYSA-N; synonyms 3-(4-Chlorophenyl)-2H-1-benzopyran-2-one; KEGG C15189
12alpha-Methylpregna-4,9(11)-diene-3,20-dione (cpd10884): formula C22H30O2, charge 0, mass 326.0; SMILES CC(=O)[C@H]1CC[C@H]2[C@@H]3CC=C4CC(=O)CC[C@]4(C)C3=C[C@H](C)[C@]12C; InChIKey HRHAUFKYLLQQDI-JCLYDMDCSA-N; KEGG C15190
2-Isopropyl-3-(4-hydroxybenzoyl)benzofuran (cpd10885): formula C18H16O3, charge 0, mass 280.0; SMILES CC(C)c1oc2ccccc2c1C(=O)c1ccc(O)cc1; InChIKey XAQBOJLRKOBRFJ-UHFFFAOYSA-N; synonyms (2-Isopropyl-1-benzofuran-3-yl)(4-hydroxyphenyl)methanone; KEGG C15191